Organism: Bordetella pertussis (strain Tohama I / ATCC BAA-589 / NCTC 13251)

Member: 1,4-alpha-glucan branching enzyme GlgB, gene glgB (BP1328), UniProt Q7VYK0, EC 2.4.1.18
  Transfers a segment of a (1->4)-alpha-D-glucan chain to a primary hydroxy group in a similar glucan chain.
  Evidence for the pathway: by sequence model

Pathway: glycogen biosynthesis (glycan biosynthesis) in Bordetella pertussis (strain Tohama I / ATCC BAA-589 / NCTC 13251).
